Organism: Cereibacter sphaeroides (strain KD131 / KCTC 12085) (Rhodobacter sphaeroides)

Member: Elongation factor P, gene efp (RSKD131_1812), UniProt B9KKM5
  Location: Cytoplasm
  Function: Involved in peptide bond synthesis. Stimulates efficient translation and peptide-bond synthesis on native or reconstituted 70S ribosomes in vitro. Probably functions indirectly by altering the affinity of the ribosome for aminoacyl-tRNA, thus increasing their reactivity as acceptors for peptidyl transferase.
  Evidence for the pathway: by sequence model

Pathway: polypeptide chain elongation (protein biosynthesis) in Cereibacter sphaeroides (strain KD131 / KCTC 12085) (Rhodobacter sphaeroides).
